A KEGG ortholog group

Functional classification:
  KEGG Orthology (KO) > Brite Hierarchies > Protein families: genetic information processing > Ribosome biogenesis
  KEGG Orthology (KO) > Brite Hierarchies > RNA family > Non-coding RNAs
  Ribosome biogenesis > Related small nucleolar RNAs > Box C/D snoRNAs > SnoRNAs act as guides for 2'-O-ribose methylation
  Non-coding RNAs > Small non-coding RNA > Small nucleolar RNA

Name of this ortholog: small nucleolar RNA SNORD27
KEGG ortholog K14900
Symbol: SNORD27, U27, SNR74

Genes in model organisms:
  Homo sapiens (human): 124900339, SNORD27
  Mus musculus (house mouse): Gm24452
  Drosophila melanogaster (fruit fly): Dmel_CR32892, Dmel_CR32900
  Saccharomyces cerevisiae (budding yeast): SNR74
  Arabidopsis thaliana (thale cress): AT4G06015
  Rattus norvegicus (rat): Snord27

References:
  Falaleeva M et al. Dual function of C/D box small nucleolar RNAs in rRNA modification and alternative pre-mRNA splicing. Proc Natl Acad Sci U S A 113:E1625-34 (2016) doi:10.1073/pnas.1519292113
  Qu LH et al. Seven novel methylation guide small nucleolar RNAs are processed from a common polycistronic transcript by Rat1p and RNase III in yeast. Mol Cell Biol 19:1144-58 (1999) PMID:9891049
